A compound

Properties:
  Formula: C21H27NO
  Exact mass: 309.2093
  Mol weight: 309.44

Reactions:
  this compound <=> 2-Ethylidene-1,5-dimethyl-3,3-diphenylpyrrolidine (R08339, EC 1.14.14.-)

Pathways:
  Drug metabolism - cytochrome P450 (map00982)

This compound is Methadone.
KEGG compound C07163

Comment:
  Same as: D08195

Cross-references:
  CAS: 76-99-3
  PubChem: 9372
  ChEBI: 6807
  NIKKAJI: J4.190D
